A compound

[Properties]
- Formula: C43H66O15
- Exact mass: 822.4402
- Mol weight: 822.9751

[Classification]
- Glycosides > O-glycosides > Cardiac glycosides

The compound described above: Acetyldigoxin
KEGG compound C22189

[Comment]
- Same as: D07555

[Cross-references]
- PubChem: 405226380
- ChEMBL: CHEMBL2074725
